Apk (MGI:MGI:88045)
Organism: Mus musculus
Type: Gene Ontology causal activity model

Annotated activities:
- Apk has acid phosphatase activity [direct assay: PMID 678292]